Organism: Homo sapiens
Modification: phosphorylation

Substrates and sites (the sources may list a subunit or partner of the modifying enzyme):
DAXX: Ser668 [REACH, SIGNOR; PMID 12529400, 19789335]
MECP2: Ser80 [PhosphoSite]; Ser216 [PhosphoSite]
PAGE4: Thr51 [PhosphoSite, REACH, RLIMS-P, SIGNOR, Sparser; PMID 24559171, 27270343, 28289210, 28362316, 29560343]

Enzyme: HIPK1
Protein name: Homeodomain-interacting protein kinase 1